Curated chemical-gene interactions, Comparative Toxicogenomics Database
Organism: Homo sapiens

The compound results in increased activity of protein:
- KCNN4 (PMID 14985237)

Compound: Zoxazolamine (MeSH D015049)
